Calpains (calcium-activated neutral proteases)
Signalling relations curated in SPIKE. Organism: Homo sapiens.
Calcium activated neutral protease (CANP,calpain)
 is a typical intracellular protease, has attracted
muchattention as a regulatory or processing protease
responsive to Ca2+with the recognition

Family with members: CAPN1, CAPNS1, CAPN2, CAPN3, CAPN5, CAPN6, CAPN7, CAPN8, CAPN9, CAPN10, CAPN11, CAPN12, CAPN13, CAPN14
Upstream: Ca_2+ activates (+) Calpains by physical interaction, acting on CAPN13 [Pinton 2008, PMID 18955969]
Downstream: Calpains activates (+) ATG5 by proteolytic processing. Inhibits autophagy, but promotes apoptosis. [Yousefi 2006, PMID 16998475]
Downstream: Calpains inhibits (-) ATG5 by proteolytic processing. Inhibits autophagy, but promotes apoptosis. [Yousefi 2006, PMID 16998475]